Drug: Vilanterol (USAN/INN)
KEGG drug D09696

Properties
Formula: C24H33Cl2NO5
Exact mass: 485.1736
Mol weight: 486.42

Efficacy
Bronchodilator, beta2-Adrenergic receptor agonist

Targets
ADRB2

Pathways of the targets
Calcium signaling pathway (hsa04020)
cAMP signaling pathway (hsa04024)
Neuroactive ligand-receptor interaction (hsa04080)

Class
Cardiovascular agent
DG01456  Adrenergic receptor agonist
DG01455  beta-Adrenergic receptor agonist
DG01452  beta2-Adrenergic receptor agonist

Classification
Drug groups > Cardiovascular agent > DG01456  Adrenergic receptor agonist > DG01455  beta-Adrenergic receptor agonist > DG01452  beta2-Adrenergic receptor agonist > DG01236  Vilanterol
Target-based classification of drugs > G Protein-coupled receptors > Rhodopsin family > Adrenaline > ADRB2

Comment
Phenethylamine derivative
long-acting beta2 agonist (LABA)
Treatment of COPD and asthma
Chemical structure group: DG01236
Product (mixture): D10501<JP/US> D10533<JP/US> D11035<JP/US>

Cross-references
CAS: 503068-34-6
PubChem: 124490436
LigandBox: D09696
